# Dec-9-ynoyl-[acyl-carrier protein]
KEGG compound C22354

Properties
Formula: C10H15OSR

Reactions
Decanoyl-[acp] + 4 Reduced ferredoxin + 2 Oxygen + 4 H+ <=> Dec-9-ynoyl-[acyl-carrier protein] + 4 Reduced ferredoxin + 4 H2O (R12715, EC 1.14.19.78)
Dec-9-enoyl-[acyl-carrier protein] + 2 Reduced ferredoxin + Oxygen + 2 H+ <=> Dec-9-ynoyl-[acyl-carrier protein] + 2 Oxidized ferredoxin + 2 H2O (R12717, EC 1.14.19.78)

Comment
Generic compound in reaction hierarchy
